CcpN regulon
Bacillus cereus ATCC 14579, RegPrecise 3

Biological process: Gluconeogenesis
Regulator family: CcpN
Regulator locus tag: BC4294
Regulog: CcpN - Bacillales
Regulator type: Transcription factor
Regulation mode: repressor
Size: 2 genes in 2 operons
Method: comparative genomics reconstruction; positions are relative to the first gene's start codon

Regulated operons:
- pckA. Site: TAATTGTGTTATACTCTTGTT at -69 (score 4.8). Genes: pckA (BC4762): Phosphoenolpyruvate carboxykinase [ATP] (EC 4.1.1.49).
- gapB. Sites: TTTTTGTGTTATACTATTATT at -68 (score 4.8); ATAAATAGTATAACGCATTCA at -37 (score 4.7). Genes: gapB (BC4583): NADPH-dependent glyceraldehyde-3-phosphate dehydrogenase (EC 1.2.1.13).
